GSN (Homo sapiens): relations recorded in Comparative Toxicogenomics Database
Gene-to-gene relations here were derived automatically, often by joining two papers through a shared chemical. They need not mean that one gene acts on the other.

GSN changes the state of CASP3 [PMID 15213223]; ESR1 [PMID 20540524]; MAPK1 [PMID 14975756]; MAPK3 [PMID 14975756]; PTK2 [PMID 14975756, 15213223]; TFF1 [PMID 20540524].
GSN controls expression of BCL2 [PMID 22403704]; CCND1 [PMID 21041310]; CTSD [PMID 14754635, 22403704]; GABRP [PMID 22403704]; IGFBP4 [PMID 12399409]; PGR [PMID 22403704]; PTEN [PMID 14975756]; PTGS2 [PMID 19797124]; SERPINB5 [PMID 22403704]; SERPINB9 [PMID 21041310]; TFF1 [PMID 14754635, 22403704].
GSN has its expression controlled by ARID5A [PMID 15941852]; BRCA1 [PMID 11110848, 20868731]; CARM1 [PMID 20360387]; CCND1 [PMID 16328721]; CREBBP [PMID 20360387]; CXCL12; ERBB2; ESR1 [PMID 20406620, 22613215]; FOXA1 [PMID 17513867, 21151129]; GSN-AS1 [PMID 33656867]; HDAC4 [PMID 16051668]; INS [PMID 28628672]; KRT18 [PMID 20061804]; KRT8 [PMID 20061804]; NCOA2 [PMID 16328721, 31393563]; NCOR2 [PMID 20406620]; NOG [PMID 27188386]; ZNF366 [PMID 20008677].
GSN has its state changed by ABCC1 [PMID 12018890, 23052202, 26598702]; ABCG2 [PMID 23896426, 37660740]; ADIPOQ [PMID 19081562, 29389661]; AGL [PMID 24700805, 24802182]; AHR [PMID 8738555, 24802182]; AKR1C3 [PMID 19010312, 20036328, 29389661]; AQP9 [PMID 15336539, 16968895, 19100828, 23563754, 25953102, 26598702]; ATOX1 [PMID 23896426, 32278528]; ATP7A [PMID 11350187, 14985339, 15467011, 15923132, 21336677, 23345593 and 5 more]; ATP7B [PMID 16549536, 23896426, 24368744, 24522273, 32278528]; BMP15 [PMID 22366471, 29389661]; BMP2 [PMID 23313114, 29389661]; CA1 [PMID 23720494, 23896426]; CAT [PMID 12139946]; CGA [PMID 19501113, 20378682, 22451503, 29389661]; CGB3 [PMID 8263139, 18191855, 19368227, 20130263, 22429990, 22461451 and 2 more]; CGB5 [PMID 8263139, 18191855, 19368227, 20130263, 22429990, 22461451 and 2 more]; CGB8 [PMID 8263139, 18191855, 19368227, 20130263, 22429990, 22461451 and 2 more]; CLDN3 [PMID 23053666, 23896426]; CLDN4 [PMID 23053666, 23896426]; COMT [PMID 15288375, 29389661]; CSF3 [PMID 22940758, 26598702]; CYP19A1 [PMID 9435150, 16024248, 16030167, 16054388, 16569475, 21259292 and 4 more]; CYP1A1 [PMID 29389661, 31374317]; CYP2C19 [PMID 9714305, 29389661].
GSN has its state changed by DEK [PMID 24802182, 28558019]; EGF [PMID 1502195, 23896426]; ESR1 [PMID 1652056, 7982920, 8052307, 8744948, 9029085, 9307042 and 30 more]; ESRRA [PMID 20351196, 29389661]; FAM66C [PMID 24802182, 34418280]; FGF21 [PMID 15902306, 24802182]; FGF8 [PMID 29389661]; FGF9 [PMID 22798350, 29389661]; FSHB [PMID 8263139, 17028438, 18535249, 19081562, 19501113, 22067323 and 12 more]; G3BP1 [PMID 24802182, 35945655]; GCLC [PMID 23896426]; GDF9 [PMID 22366471, 29389661]; HNF1B [PMID 24802182, 32623698]; HSD17B1 [PMID 16054388, 18855374, 29389661]; HSD17B12 [PMID 16166196, 17280614, 17641292, 29389661]; HSD17B2 [PMID 16054388, 29389661]; HSD17B4 [PMID 16054388, 29389661]; HSD17B7 [PMID 16054388, 29389661]; HSPA1B [PMID 16513158, 23896426]; IFNA1 [PMID 16005709, 23896426]; IFNA13 [PMID 16005709, 23896426]; IFNG [PMID 19306086, 23896426]; IGF1 [PMID 17656051, 19081562, 21239528, 21315524, 22798350, 23152920 and 4 more]; IGF2 [PMID 24055520, 29389661]; IL1A [PMID 1502195, 9278552, 23896426].
GSN has its state changed by IL1B [PMID 1502195, 23896426]; IL6 [PMID 16513158, 20471814, 21333594, 23896426]; INS [PMID 3511099, 7956951, 8725009, 8895337, 9589670, 11162573 and 20 more]; KCND2 [PMID 24802182, 34418280]; LEP [PMID 10965932, 23896426]; LHB [PMID 8263139, 19394185, 23433069, 29389661]; LPL [PMID 20628023, 24802182]; MCOLN1 [PMID 20864526, 23896426]; MIR182 [PMID 22045813, 23896426]; MIR183 [PMID 22045813, 23896426]; MIR23B [PMID 24802182, 34418280]; MIR96 [PMID 22045813, 23896426]; MT1A [PMID 22995156, 23896426]; MT2A [PMID 20303360, 21328412, 23896426]; MTHFR [PMID 23896426, 24583748]; NAMPT [PMID 23315983, 29389661]; NAT2 [PMID 24802182]; NBDY [PMID 23720494, 23896426]; NGB [PMID 19154338, 23896426]; NR0B2 [PMID 22062806, 24802182]; NR1I2 [PMID 24204015, 24802182, 26616219]; NUPR1 [PMID 16822955, 24802182]; PKM [PMID 22574221, 24802182]; PON2 [PMID 16185677, 24802182]; PPARA [PMID 20404010, 24802182].
GSN has its state changed by PPARG [PMID 24802182, 32623698]; PPCDC [PMID 23720494, 23896426]; PRL [PMID 2943108, 12650681, 29389661]; PSEN1 [PMID 21239495, 23896426]; PTK2 [PMID 19423619]; RBP4 [PMID 24802182, 31228551]; RETN [PMID 14671216, 24802182]; RNASEL [PMID 24651439, 24802182]; SCO1 [PMID 21563821, 23896426]; SCO2 [PMID 21563821, 23345593, 23896426]; SELENBP1 [PMID 23720494, 23896426]; SGK2 [PMID 24204015, 24802182]; SLC11A2 [PMID 12388109, 19306086, 22562489, 23896426, 28904291]; SLC2A1 [PMID 17064664, 21265952, 23615963, 24802182, 26598702]; SLC30A1 [PMID 18615482, 23896426]; SLC30A2 [PMID 17065149, 17126599, 17349999, 19494234, 19496757, 23896426]; SLC30A3 [PMID 17349999, 23896426]; SLC30A5 [PMID 17234632, 23896426]; SLC30A8 [PMID 16984975, 23896426]; SLC31A1 [PMID 23896426, 25594011, 32278528]; SLC31A2 [PMID 23896426, 24522273]; SLC39A1 [PMID 11301334, 12888280, 14525987, 15322118, 17126599, 23896426 and 1 more]; SLC39A14 [PMID 23896426, 28904291]; SLC39A4 [PMID 12801924, 14709598, 15322118, 17126599, 17202136, 23896426]; SLC39A6 [PMID 12839489, 17126599, 18272141, 23896426].
GSN has its state changed by SLC39A8 [PMID 18390834, 22345571, 23896426, 26102734, 34822840]; SLC47A1 [PMID 23896426, 27871888]; SLC47A2 [PMID 23896426, 27871888]; SLC5A1 [PMID 23927891, 24802182]; SLC8A1 [PMID 10329968, 23896426]; SMIM1 [PMID 23720494, 23896426]; SULT1E1 [PMID 29389661]; TGFB1 [PMID 18635743, 29389661]; TNF [PMID 7532385, 7956951, 16030167, 16513158, 19306086, 20943792 and 4 more]; TRPM7 [PMID 23896426, 30770447, 32080757]; TRPV5 [PMID 23896426, 23968883]; TRPV6 [PMID 21146870, 23896426, 23968883]; YWHAZ [PMID 24802182, 35945655].
GSN is affected by (24S)-24-hydroxycholesterol [PMID 17873880]; (S)-naringenin [PMID 10854714, 15185748, 16118406, 18980245]; 1,1,1-Trichloro-2-(o-chlorophenyl)-2-(p-chlorophenyl)ethane [PMID 9860891, 15064155, 17716812, 18801367, 18980245, 22045033 and 3 more]; 1,1,1-trichloro-2,2-bis(4-hydroxyphenyl)ethane [PMID 20143881, 24994688, 30017638]; 1,1-Bis(4-hydroxyphenyl)ethane [PMID 35077665, 36195136]; 1,3-dichlorobenzene [PMID 12558164]; 1,4-dichlorobenzene [PMID 12558164]; 17alpha-ethynylestradiol [PMID 11331656, 11750080, 12387416, 12504345, 12623674, 22000336 and 4 more]; 17beta-estradiol [PMID 9783916, 9846162, 9860891, 11331656, 11335189, 11583108 and 102 more]; 17beta-hydroxy-17-methylestra-4,9,11-trien-3-one [PMID 28751236]; 2,2',4,4'-Tetrabromodiphenyl ether [PMID 19672399]; 2,3,7,8-tetrachlorodibenzodioxine [PMID 17035482, 19574409, 19578757, 19770486, 20044593, 20106945 and 1 more]; 2,3-dimethoxynaphthalene-1,4-dione [PMID 17547211]; 2,4-dibromophenyl 2,4,6-tribromophenyl ether [PMID 19672399]; 2-(2-amino-3-methoxyphenyl)chromen-4-one [PMID 14975756]; 22-Hydroxycholesterol [PMID 17873880]; 25-hydroxycholesterol [PMID 17873880]; 27-Hydroxycholesterol [PMID 17873880]; 3',5'-cyclic AMP [PMID 20360387]; 3,6-diaminoacridine [PMID 30818834]; 3-isobutyl-1-methyl-7H-xanthine [PMID 28628672, 28711546]; 3-methylcholanthrene [PMID 16257430]; 3-methylquinoline [PMID 30896932]; 4'-hydroxydiclofenac [PMID 29777833]; 4,4'-sulfonyldiphenol [PMID 23714657, 27213244, 29389661, 30582956, 35077665, 36534918].
GSN is affected by 4-Propylphenol [PMID 18028983]; 4-bromophenyl 2,4-dibromophenyl ether [PMID 19672399]; 4-hexylbenzene-1,3-diol [PMID 19063592]; 4-hydroxy-17beta-estradiol; 4-methylquinoline [PMID 30896932]; 4-nonylphenol [PMID 11403899, 17141713, 17174995, 25012808, 28728110, 29066353]; 4-octylphenol [PMID 18028983]; 4-terpineol [PMID 31393563]; 4-tert-butylphenol [PMID 18028983]; 4-tert-octylphenol [PMID 17141713]; 5-aza-2'-deoxycytidine [PMID 21095227]; 6-methylquinoline [PMID 30896932]; 8-methylquinoline [PMID 30896932]; 9,9-bis(4-hydroxyphenyl)fluorene [PMID 28248286]; Aflatoxin B2 alpha [PMID 30157460]; Arsenic Trioxide [PMID 26598702]; Benzyl salicylate [PMID 22197706]; Bisphenol A glycidylmethacrylate [PMID 11145352]; Bisphenol B [PMID 11750080, 12504345, 21256200, 30582956, 30951782, 31388671 and 2 more]; Bromophos-ethyl [PMID 15064155]; Butylbenzyl phthalate [PMID 11403899, 24994688, 28571686]; Butylparaben [PMID 22562034, 25012808]; Chlorobenzilate [PMID 15064155]; Copper; Cuprizon [PMID 34122009].
GSN is affected by DDD [PMID 15064155, 26022396]; DDE [PMID 9860891, 15064155, 17174995, 18801367, 26022396]; DDT [PMID 9860891, 11485867, 15064155, 18801367, 22403704, 26022396 and 2 more]; Di-n-hexyl phthalate [PMID 28571686]; Di-n-octyl phthalate [PMID 28571686]; Dibenzo[a,h]pyrene [PMID 26022396]; Dichlofenthion [PMID 15064155]; Dicyclohexyl phthalate [PMID 28571686, 28717100]; Dithiothreitol; EPN [PMID 15064155]; Glucose [PMID 24802182]; Glyphosate [PMID 19539684, 28711546]; Gold [PMID 26551149]; Heptachlor epoxide [PMID 15064155]; Icaritin [PMID 22613215]; Isoxanthohumol [PMID 12623674]; MeIQx [PMID 16533016]; Mercury [PMID 17547211, 22030286]; Mitotane [PMID 26139245, 28531659]; Moxestrol [PMID 10875235]; N-[2-(4-bromocinnamylamino)ethyl]isoquinoline-5-sulfonamide [PMID 20360387]; N-hydroxy-PhIP [PMID 16533016]; N-nitrosodimethylamine [PMID 17547211]; Nisoldipine [PMID 25257666]; Nonylphenol [PMID 12504345, 14754635, 14975756, 16756374, 18635651, 24689804 and 1 more].
GSN is affected by O-Desmethylangolensin; PP2 [PMID 17513867]; PhIP [PMID 15319301]; Phenethyl salicylate [PMID 22197706]; Pirarubicin [PMID 25257666]; RU 58668 [PMID 20599613]; Resveratrol [PMID 10854714, 16118406, 17141713, 17513867, 17716812, 17935960 and 2 more]; Rhapontigenin [PMID 17935960]; Rosiglitazone [PMID 17535976, 19556978, 21515302, 22684020]; Selenium [PMID 19244175]; Sodium salicylate [PMID 10090950]; Temsirolimus [PMID 16954435]; Tetrachlorobisphenol A [PMID 21561829, 31388671]; Tris(2-ethylhexyl) phosphate [PMID 24844797]; Vitamin E [PMID 19244175]; Zinc deficiency; afimoxifene [PMID 9846162, 14709801, 14754635, 15665275, 15885261, 21256200 and 7 more]; aflatoxin B1 [PMID 20106945, 21632981, 22100608, 27153756, 33354967]; agrochemical [PMID 29277902]; aldicarb [PMID 9126867]; aldrin [PMID 15064155, 26022396]; all-trans-phytoene [PMID 17051425]; all-trans-phytofluene [PMID 17051425]; all-trans-retinoic acid [PMID 15498508, 16054129, 16604517, 33167477]; alpha-Zearalanol [PMID 11331656, 22045033, 25106122].
GSN is affected by alpha-hexachlorocyclohexane [PMID 26022396]; alpha-terpineol [PMID 31393563]; aminoglutethimide [PMID 26102013]; apigenin [PMID 16118406, 16860978, 28396216]; aristolochic acid A [PMID 33212167]; atrazine [PMID 22378314]; bazedoxifene [PMID 28704378]; bendiocarb [PMID 9126867]; benidipine [PMID 25257666]; benzo[a]pyrene [PMID 12441364, 20624995, 22316170, 26022396, 27901495, 28728110]; benzo[b]fluoranthene [PMID 28728110]; benzo[d]isothiazol-3-one [PMID 14702633]; benzoates [PMID 16756374]; berberine [PMID 30818834]; beta-Zearalanol [PMID 11331656, 25106122, 25455890]; beta-carotene [PMID 17051425]; beta-hexachlorocyclohexane [PMID 15064155, 26022396]; bilirubin IXalpha [PMID 20196124]; biphenyl [PMID 22562034]; biphenyl-4-ol [PMID 18028983]; bis(2-ethylhexyl) phthalate [PMID 16756374, 24994688, 28571686, 31163220]; bisphenol A [PMID 9783916, 11145352, 11403899, 11485867, 11750080, 12402979 and 51 more]; bisphenol A dimethacrylate [PMID 11145352]; bisphenol F [PMID 26916392, 30582956, 31388671, 34186270, 36534918]; bortezomib [PMID 30818834].
GSN is affected by butylated hydroxyanisole [PMID 16756374, 19063592]; butyric acid [PMID 34581912]; cadmium atom [PMID 16635015, 17547211, 33040242]; cadmium dichloride [PMID 17547211, 17716812, 27514991]; calcitriol [PMID 21592394]; cannabidiol [PMID 34122009]; carbaryl [PMID 9126867]; carfilzomib [PMID 30818834]; chlordecone [PMID 17141713]; chlormidazole [PMID 30818834]; chlornitrofen [PMID 15064155]; chloropropylate [PMID 15064155]; chlorpyrifos [PMID 15064155, 22562034, 26812056, 28728110, 32171938]; cilnidipine [PMID 25257666]; cobalt dichloride [PMID 19320972]; cocaine [PMID 12629581]; copper(II) chloride [PMID 12746304, 17716812]; coumestrol [PMID 16118406, 16328721, 17174995, 18310284, 22562034, 28396216]; cyclosporin A [PMID 20106945, 21632981, 25562108, 27989131]; cyfluthrin [PMID 15064155]; cypermethrin [PMID 15064155]; daidzein [PMID 11403899, 16118406, 19161236, 19495926, 24284790]; daunorubicin [PMID 25257666]; delta-hexachlorocyclohexane [PMID 15064155, 26022396]; dexamethasone [PMID 22733784, 25047013, 28628672].
GSN is affected by diarylheptanoid [PMID 19654927]; diazinon [PMID 22562034, 28728110]; dibutyl phthalate [PMID 18980245, 19643168, 28571686]; dichlorvos [PMID 22562034]; diclofenac [PMID 29777833]; dicofol [PMID 15064155]; dieldrin [PMID 15064155, 17174995, 26022396]; dienestrol [PMID 25012808]; diethylstilbestrol [PMID 9846162, 11331656, 17141713, 17174995, 18980245, 19161236 and 6 more]; diisobutyl phthalate [PMID 28571686]; diisononyl phthalate [PMID 28571686]; dimethoate [PMID 22562034]; dioxygen [PMID 19578757]; dipentyl phthalate [PMID 28571686]; dorsomorphin [PMID 27188386]; doxorubicin [PMID 15033991, 25257666, 29803840]; emodin [PMID 19161236]; endosulfan [PMID 9860891, 15064155, 17174995, 18980245, 26139245]; endrin [PMID 15064155, 26022396, 26139245]; entinostat [PMID 27188386]; enzacamene [PMID 12765243]; equilin [PMID 11750080, 12504345, 22562034, 24689804]; equol [PMID 16118406]; estriol [PMID 22000336, 22045033, 22562034, 25106122]; estrogen [PMID 35077665].
GSN is affected by estrone [PMID 11331656, 11750080, 17539551, 22000336, 22045033, 22562034 and 1 more]; ethion [PMID 15064155]; ethylparaben [PMID 25012808]; etoposide [PMID 30818834]; felodipine [PMID 25257666]; fenarimol [PMID 15064155, 20143881, 26812056]; fenhexamid [PMID 20143881, 26812056]; fenvalerate [PMID 15064155, 20410157]; fluazifop-butyl [PMID 15064155]; flucythrinate [PMID 15064155]; fludioxonil [PMID 20143881, 26812056]; fluoranthene [PMID 12441364]; fluorotelomer alcohol [PMID 17603182]; fluoxastrobin [PMID 30818834]; fulvestrant [PMID 12441364, 15319301, 15458977, 15950373, 16010691, 17716812 and 24 more]; genistein [PMID 11403899, 11485867, 11750080, 14975756, 16118406, 16434996 and 14 more]; heptachlor [PMID 18980245, 26022396, 26139245]; herbicide [PMID 19539684]; hexachlorocyclohexane [PMID 26022396, 26139245]; hydralazine [PMID 17183730, 30896932]; hydrogen peroxide [PMID 20044591]; idarubicin [PMID 25257666]; indole-3-methanol [PMID 11110848, 16434996]; indometacin [PMID 28628672]; isofenphos [PMID 15064155].
GSN is affected by isoflavones [PMID 11485867]; ivermectin [PMID 32959892]; kaempferol [PMID 16118406, 18980245]; lacidipine [PMID 25257666]; lapatinib [PMID 15665275]; lead(0) [PMID 28903495]; lead(II) chloride [PMID 12746304]; leptophos [PMID 15064155]; lercanidipine [PMID 25257666]; linalool [PMID 31393563]; linalyl acetate [PMID 31393563]; liquiritigenin [PMID 25106122, 28396216]; luteolin 7-O-beta-D-glucoside [PMID 31381935]; lycopene [PMID 17051425]; malathion [PMID 22562034]; manidipine [PMID 25257666]; medroxyprogesterone acetate [PMID 18497975]; melatonin [PMID 15813899, 16635015]; mercury dichloride [PMID 12746304, 17716812]; mestranol [PMID 12623674]; metformin [PMID 19022234]; methiocarb [PMID 15064155]; methomyl [PMID 9126867]; methotrexate [PMID 21678067]; methoxyacetic acid [PMID 15103026, 18486176, 20049119].
GSN is affected by methoxychlor [PMID 11485867, 12623674, 15064155, 20143881, 22562034, 26139245]; methylmercury chloride [PMID 23179753, 28001369]; methylparaben [PMID 22562034]; monobenzyl phthalate [PMID 28571686]; n-propyl gallate [PMID 16756374]; navitoclax [PMID 21562047]; nicardipine [PMID 25257666]; nickel atom [PMID 25583101]; nickel sulfate [PMID 18651567]; nifedipine [PMID 25257666]; oxamyl [PMID 9126867]; paclitaxel [PMID 15000894]; paracetamol [PMID 29067470]; paraoxon [PMID 22562034]; parathion [PMID 22562034]; pendimethalin [PMID 15064155, 20143881]; perfluoroundecanoic acid [PMID 21163906]; permethrin [PMID 15064155, 20410157]; pesticide [PMID 20143881, 26022396]; phenethyl isothiocyanate [PMID 26678675]; phenolphthalein [PMID 25012808]; phenthoate [PMID 15064155]; phenyl salicylate [PMID 22197706]; pirimiphos-methyl [PMID 15064155]; polybromobiphenyl [PMID 19672399].
GSN is affected by polyphenol [PMID 30077407]; potassium dichromate [PMID 23718831]; progesterone [PMID 22562034, 25012808]; propamocarb [PMID 26812056]; propoxur [PMID 9126867]; propylparaben [PMID 22562034]; prothiofos [PMID 15064155]; pyridaben [PMID 20143881, 30818834]; quercetin [PMID 15185748, 16118406, 21632981, 22613215]; quercetin 3-O-beta-D-galactopyranoside [PMID 22613215]; quinaldine [PMID 30896932]; quinalphos [PMID 15064155]; quinolin-4-ol [PMID 30896932]; quinolin-6-ol [PMID 30896932]; quinoline [PMID 30896932]; raloxifene hydrochloride [PMID 17654759, 21256200, 21543282, 25106122]; rotenone [PMID 30818834]; royal jelly [PMID 15946813]; salsolinol [PMID 24020587]; semicarbazide [PMID 19788891]; silicon dioxide [PMID 25895662]; sodium benzoate [PMID 22562034]; sophoraflavanone B [PMID 12623674, 17716812]; sulforaphane [PMID 31838189]; sunitinib [PMID 31533062].
GSN is affected by tamibarotene [PMID 15498508, 25257666]; tamoxifen [PMID 14975756, 15103026, 16328721, 17716812, 17962382, 19339991 and 13 more]; tartrazine [PMID 22562034]; tea tree oil [PMID 31393563]; temozolomide [PMID 31758290]; terbutylazine [PMID 28728110]; testosterone [PMID 20403060, 21592394, 22562034]; tetradifon [PMID 26139245]; tetrahydropalmatine [PMID 20109541]; tetralin [PMID 15737489]; tetraphene [PMID 12441364, 25012808]; tibolone [PMID 16720731]; tin(II) chloride (anhydrous) [PMID 12746304]; tolclofos-methyl [PMID 15064155]; topotecan [PMID 30818834]; toxaphene [PMID 9860891, 12139946, 26022396]; trichostatin A [PMID 24935251, 26272509, 27188386, 28542535]; triclocarban [PMID 18795164]; triclosan [PMID 18795164]; trifloxystrobin [PMID 30818834]; triphenyl phosphate [PMID 24051214, 24844797, 26778350, 28728110]; tris(2-chloroethyl) phosphate [PMID 24844797]; troglitazone [PMID 19022234, 22684020, 28973697]; valproic acid [PMID 17183730, 19101580, 20546886, 23179753, 23892311, 24383497 and 3 more]; vorinostat [PMID 18769122, 30818834].
GSN is affected by zearalenone [PMID 11331656, 11750080, 25106122, 25455890, 28396216].
GSN is in a complex with AR; ESR1.